Organism: Xanthomonas oryzae pv. oryzae (strain KACC10331 / KXO85)

Sub-pathway: glycine from L-threonine
Step 1 of 2: L-threonine 3-dehydrogenase, gene tdh (XOO3684), UniProt Q5GWI3, EC 1.1.1.103
  L-threonine + NAD(+) = (2S)-2-amino-3-oxobutanoate + NADH + H(+) [RHEA:13161]
  Cofactors: Zn(2+)
  Location: Cytoplasm
  Function: Catalyzes the NAD(+)-dependent oxidation of L-threonine to 2-amino-3-ketobutyrate.
  Evidence for the pathway: by sequence model

Pathway: L-threonine degradation via oxydo-reductase pathway (amino-acid degradation) in Xanthomonas oryzae pv. oryzae (strain KACC10331 / KXO85).
